Pathway: AMP biosynthesis via de novo pathway
Organism: Bos taurus (Bovine)

Class: Purine metabolism

Sub-pathway: AMP from IMP
Step 1 of 2: Adenylosuccinate synthetase isozyme 1, gene ADSS1, UniProt A5PJR4, EC 6.3.4.4
  IMP + L-aspartate + GTP = N(6)-(1,2-dicarboxyethyl)-AMP + GDP + phosphate + 2 H(+) [RHEA:15753]
  Cofactors: Mg(2+)
  Location: Cytoplasm
  Evidence for the pathway: by sequence model
Step 1 of 2: Adenylosuccinate synthetase isozyme 2, gene ADSS2, UniProt A7MBG0, EC 6.3.4.4
  IMP + L-aspartate + GTP = N(6)-(1,2-dicarboxyethyl)-AMP + GDP + phosphate + 2 H(+) [RHEA:15753]
  Cofactors: Mg(2+)
  Regulation: Inhibited competitively by AMP and IMP and non-competitively by fructose 1,6-bisphosphate.
  Location: Cytoplasm. Mitochondrion
  Function: Plays an important role in the de novo pathway and in the salvage pathway of purine nucleotide biosynthesis. Catalyzes the first committed step in the biosynthesis of AMP from IMP.
  Evidence for the pathway: by sequence model
Step 2 of 2: Adenylosuccinate lyase, gene ADSL, UniProt A3KN12, EC 4.3.2.2
  N(6)-(1,2-dicarboxyethyl)-AMP = fumarate + AMP [RHEA:16853]
  (2S)-2-[5-amino-1-(5-phospho-beta-D-ribosyl)imidazole-4-carboxamido]succinate = 5-amino-1-(5-phospho-beta-D-ribosyl)imidazole-4-carboxamide + fumarate [RHEA:23920]
  Function: Catalyzes two non-sequential steps in de novo AMP synthesis: converts (S)-2-(5-amino-1-(5-phospho-D-ribosyl)imidazole-4-carboxamido)succinate (SAICAR) to fumarate plus 5-amino-1-(5-phospho-D-ribosyl)imidazole-4-carboxamide, and thereby also contributes to de novo IMP synthesis, and converts succinyladenosine monophosphate (SAMP) to AMP and fumarate.
